EC 3.2.1.20: alpha-glucosidase (BRENDA) (part 20 of 27)
Reaction: Hydrolysis of terminal, non-reducing (1->4)-linked alpha-D-glucose residues with release of D-glucose

Subunits (continued):
- x * 72000, SDS-PAGE; Beta vulgaris [Suzuki 1985b]
- x * 75600, calculated from sequence; Sulfurisphaera tokodaii [Park 2013]
- x * 80000, alpha-glucoamylase Ib and IIb, SDS-PAGE; Sus scrofa [Suzuki 1985a]
- x * 80000-88000, SDS-PAGE; Fagopyrum esculentum [Kanaya 1976]
- x * 80500, about, sequence calculation; Saccharolobus solfataricus [Rolfsmeier 1998]
- x * 83000, SDS-PAGE; Thermoascus aurantiacus [Carvalho 2010]
- x * 87000, SDS-PAGE; Haloquadratum walsbyi [Cuebas-Irizarry 2017]
- x * 89000, glucoamylase, SDS-PAGE; Aspergillus niger [Brizova 1992]
- x * 96000, SDS-PAGE; Zea mays, Brassica oleracea [Matsui 1981, Monroe 1999]
- dimer; Homo sapiens [Chadalavada 1997]
- dimer (1 * 116000 + 1 * 212000, SDS-PAGE); Rana japonica [Takesue 1996]
- dimer (1 * 61000 + 1 * 31000, SDS-PAGE); Mortierella alliacea [Tanaka 2002]
- dimer (1 * 74000 + 1 * 55000, SDS-PAGE); Aspergillus nidulans [Kato 2002]
- dimer (1 * 98000 + 1 * 33000, recombinant enzyme, SDS-PAGE); Aspergillus niger [Ogawa 2006]
- dimer (2 * 55000-60000, SDS-PAGE); Pyrococcus furiosus [Chang 2001]
- dimer (2 * 58000, SDS-PAGE); Thermotoga maritima [Raasch 2000]
- dimer (2 * 60200, SDS-PAGE); Phaffia rhodozyma [Marin 2006]
- dimer (2 * 61000, SDS-PAGE); Dysdercus peruvianus [Silva 1995]
- dimer (2 * 62000-64000, two closely migrating subunits); Rattus norvegicus [Dissous 1981]
- dimer (2 * 93000, alpha-glucosidase I, SDS-PAGE); Drosophila melanogaster [Tanimura 1979]
- dimer (the three catalytic residues in the alpha-glucosidase of strain HB27 are Asp197, Glu264, and Asp326, and the substrate-binding histidines are His100 and His325); Thermus thermophilus HB27 [Alarico 2008]
- dodecamer (12 * 72000, SDS-PAGE); Sulfolobus acidocaldarius [Choi 2013]
- dodecamer (12 * 73000, calculated from sequence); Sulfolobus acidocaldarius [Choi 2013]
- hexamer (6 * 72000, recombinant AglA, SDS-PAGE); Picrophilus torridus [Angelov 2006]
- hexamer (6 * 91070, alpha-glucosidase II, sequence calculation, 6 * 90000, alpha-glucosidase II, SDS-PAGE); Bacillus thermoamyloliquefaciens [Kashiwabara 2000]
- hexamer (domain structure analysis, quarternary organization, comparison to alpha-xylosidase Yic1); Saccharolobus solfataricus [Ernst 2006]
- homodimer (GSJ forms a homodimer under low-ionic strength conditions, while all the structure-determined homologues are supposed to be monomeric proteins); Geobacillus sp. HTA-462 [Shirai 2008]
- monomer; Saccharomyces pastorianus [Needleman 1978]
- monomer (1 * 100000, recombinant enzyme, SDS-PAGE); Hordeum vulgare [Naested 2006]
- monomer (1 * 110000, SDS-PAGE); Trichoderma viride [Shanmugam 2001]
- monomer (1 * 110000, deglycosylated enzyme, SDS-PAGE, 1 * 106139, amino acid sequence calculation); Schizosaccharomyces pombe [Okuyama 2005]
- monomer (1 * 132000, SDS-PAGE); Saccharomycopsis fibuligera [Reiser 1995]
- monomer (1 * 140000, isozyme MG4, SDS-PAGE, 1 * 160000, isozyme MG6, SDS-PAGE); Camelus dromedarius [Mohamed 2007]
- monomer (1 * 33000, SDS-PAGE); Homo sapiens [Minamiura 1982]
- monomer (1 * 57000, SDS-PAGE); Ferroplasma acidiphilum [Golyshina 2006]
- monomer (1 * 57300, calculated from sequence); Ferroplasma acidiphilum [Golyshina 2006]
- monomer (1 * 59000, SDS-PAGE und reducing and under nonreducing conditions); Rhizobium sp. [Berthelot 1999]
- monomer (1 * 60000); Thermococcus sp. [Chang 2001]
- monomer (1 * 63000, alpha-glucosidase, SDS-PAGE); Bacillus licheniformis [Kelly 1986]
- monomer (1 * 66000, SDS-PAGE); Levilactobacillus brevis [De Cort 1994]
- monomer (1 * 68000, SDS-PAGE); Apis mellifera [Nishimoto 2001]
- monomer (1 * 75000, alpha-glucosidase III, SDS-PAGE); Drosophila melanogaster [Tanimura 1979]
- monomer (1 * 82000, SDS-PAGE, 1 * 74000, SDS-PAGE, deglycosylated enzyme, 1 * 66515, sequence analysis); Apis cerana japonica [Wongchawalit 2006]
- monomer (1 * 82000, alpha-glucosidase I, SDS-PAGE); Apis cerana japonica [Wongchawalit 2006]
- monomer (1 * 86000, SDS-PAGE); Panicum miliaceum [Yamasaki 2005]
- monomer 1 * 75000, SDS-PAGE; Apis florea [Chanchao 2007]
- octamer (8 * 79000, SDS-PAGE); Oryctolagus cuniculus [Pereira 1989]
- pentamer (5 * 82000, SDS-PAGE); Thermoplasma acidophilum [Seo 2011]
- pentamer (5 * or 4 * 80000, PAGE after treatment with 6 M guanidine hydrochloride); Saccharolobus solfataricus [Rolfsmeier 1995]
- tetramer (2 * 22000 + 2 * 26000, SDS-PAGE); Thermochaetoides thermophila [Giannesi 2006]
- tetramer (2 * 43000 + 2 * 68000, alpha2beta2, SDS-PAGE); Entamoeba histolytica [Bravo-Torres 2003]
- tetramer (4 * 69000, SDS-PAGE); Aplysia fasciata [Andreotti 2006]
- tetramer (4 * or 5 * 80000, PAGE after treatment with 6 M guanidine hydrochloride); Saccharolobus solfataricus [Rolfsmeier 1995]
- tetramer or pentamer (x * 80000); Saccharolobus solfataricus [Chang 2001]
- trimer (3 * 89000, SDS-PAGE); Caldanaerobacter subterraneus subsp. tengcongensis MB4 [Zhou 2009]

Molecular weight:
- 100000 Da (gel filtration); Vitis vinifera, Sus scrofa, Apis mellifera [Peruffo 1978, Matsui 1983, Debevec 1992]
- 100000 Da (recombinant enzyme, gel filtration); Hordeum vulgare [Naested 2006]
- 105000 Da (x * 105000, alpha-glucosidase II-1, SDS-PAGE); Vigna radiata [Yamasaki 1979]
- 106000 Da (SDS-PAGE, after deglycosylation); Aspergillus niger [Chen 2010]
- 106139 Da (1 * 110000, deglycosylated enzyme, SDS-PAGE, 1 * 106139, amino acid sequence calculation); Schizosaccharomyces pombe [Okuyama 2005]
- 107000 Da (gel filtration); Thermochaetoides thermophila [Giannesi 2006]
- 110000 Da (CHO cell-derived rhGAA, HP-GAA, and tgGAA, SDS-PAGE); Homo sapiens [McVie-Wylie 2008]
- 110000 Da (alpha-glucosidase 3, gel filtration); Pisum sativum [Beers 1990]
- 110000 Da (gel filtration); Thermotoga maritima [Raasch 2000]
- 110000 Da (native PAGE); Trichoderma viride [Shanmugam 2001]
- 110000 Da (non-denaturing PAGE); Rattus norvegicus [Dissous 1981]
- 110000 Da (recombinant enzyme, precursor); Homo sapiens [Bijvoet 1998]
- 110000 Da (x * 110000, SDS-PAGE); Malbranchea cinnamomea [Gupta 1993]
- 110000 Da (x * 110000, recombinant enzyme, SDS-PAGE); Homo sapiens [Fuller 1995]
- 1120000 Da; Schizosaccharomyces pombe [Okuyama 2005]
- 114000 Da (calculation from sedimentation and diffusion data); Mucor racemosus [Yamasaki 1977b]
- 115000 Da (alpha-glucoamylase II, gel filtration); Glycine max [Yamasaki 1985b]
- 115000 Da (gel filtration); Phaffia rhodozyma [Marin 2006]
- 116000 Da (1 * 116000 + 1 * 212000, SDS-PAGE); Rana japonica [Takesue 1996]
- 12000 Da (x * 12000, SDS-PAGE); Bacillus cereus [Yamasaki 1974]
- 120000 Da; Dysdercus peruvianus [Silva 1995]
- 120000 Da (gel filtration); Solanum tuberosum [Killilea 1978]
- 120000 Da (recombinant enzyme, native PAGE); Aspergillus niger [Ogawa 2006]
- 120000 Da (x * 120000, SDS-PAGE); Talaromyces purpureogenus, Thermococcus sp. [Yamasaki 1976b, Piller 1996]
- 122400 Da (calculation from sedimentation and diffusion data); Mucor javanicus [Yamasaki 1976a]
- 125000 Da; Pyrococcus furiosus [Chang 2001]
- 125000 Da (alpha-glucosidase 1, gel filtration); Pisum sativum [Beers 1990]
- 125000 Da (wild-type enzyme, native PAGE); Aspergillus niger [Ogawa 2006]
- 125000 Da (x * 125000, SDS-PAGE); Aspergillus niger [Kita 1991]
- 1250000 Da (x * 1250000, alpha-glucosidase I, SDS-PAGE); Aspergillus awamori [Yamasaki 1977a]
- 126800 Da (low speed equilibrium sedimentation); Mucor javanicus [Yamasaki 1976a]
- 130000 Da (130000, alpha-glucosidase III, SDS-PAGE); Aspergillus awamori [Yamasaki 1977a]
- 130000 Da (acid alpha-glucosidase II, gel filtration); Oncorhynchus mykiss [Mehrani 1993]
- 130000 Da (gel filtration); Aspergillus nidulans [Kato 2002]
- 130000 Da (ultracentrifugation); Dysdercus peruvianus [Silva 1995]
- 1300000 Da (gel filtration); Rattus norvegicus [Reiss 1981]
- 131000 Da (x * 131000, maltase, SDS-PAGE); Aspergillus niger [Brizova 1992]
- 132000 Da (1 * 132000, SDS-PAGE); Saccharomycopsis fibuligera [Reiser 1995]
- 132000 Da (recombinant enzyme); Thermus thermophilus HB27 [Alarico 2008]
- 135000 Da (gel filtration); Saccharomycopsis fibuligera [Reiser 1995]
- 140000 Da (isozyme MG4, gel filtration); Camelus dromedarius [Mohamed 2007]
- 140000 Da (x * 140000, alpha-glucosidase II, SDS-PAGE); Aspergillus awamori [Yamasaki 1977a]
- 144500 Da (gel filtration); Escherichia coli [Olusanya 1986]
- 145000 Da (SDS-PAGE); Aspergillus niger [Chen 2010]
- 145000 Da (x * 145000, alpha-glucoamylase IIa, SDS-PAGE); Sus scrofa [Suzuki 1985a]
- 145000 Da (x * 145000, alpha-glucosidase I, SDS-PAGE); Vigna radiata [Yamasaki 1979]
- 150000 Da (alpha-glucosidase 3, gel filtration); Pisum sativum [Beers 1990]
- 150000 Da (alpha-glucosidase AB, gel filtration); Homo sapiens [Martiniuk 1981]
- 150000 Da (non-denaturing PAGE); Homo sapiens [Chadalavada 1997]
- 150000 Da (x * 150000, alpha-glucosidase Ia, SDS-PAGE); Sus scrofa [Suzuki 1985a]
- 160000 Da (isozyme MG6, gel filtration); Camelus dromedarius [Mohamed 2007]
- 160000 Da (maltase, gel filtration); Bacillus licheniformis [Kelly 1986]
- 180000 Da (acid alpha-glucosidase I, gel filtration); Oncorhynchus mykiss [Mehrani 1993]
- 200000 Da (alpha-glucosidase I, gel filtration); Drosophila melanogaster [Tanimura 1979]
- 210000 Da (enzyme solubilized by papain, gel filtration); Sus scrofa [Sorensen 1982]
- 212000 Da (1 * 116000 + 1 * 212000, SDS-PAGE); Rana japonica [Takesue 1996]
- 22000 Da (2 * 22000 + 2 * 26000, SDS-PAGE); Thermochaetoides thermophila [Giannesi 2006]
- 243000 Da (gel filtration); Entamoeba histolytica [Bravo-Torres 2003]
- 255000 Da (gel filtration); Aplysia fasciata [Andreotti 2006]
- 26000 Da (2 * 22000 + 2 * 26000, SDS-PAGE); Thermochaetoides thermophila [Giannesi 2006]
- 26000 Da (gel filtration); Bos taurus [Bruni 1970]
- 27000 Da (alpha-glucosidase, gel filtration); Bacillus amyloliquefaciens [Fogarty 1985]
- 27000 Da (x * 27000, SDS-PAGE); Bacillus amyloliquefaciens [Urlaub 1978]
- 270000 Da (alpha-glucosidase II, gel filtration); Rattus norvegicus [Muto 1990]
- 270000 Da (gel filtration); Saccharomyces logos, Sus scrofa [Chiba 1973, Hibi 1976]
- 280000 Da (gel filtration); Equus caballus [Giudicelli 1980]
- 28316 Da (1 * 28316, calculated from sequence); Ferroplasma acidiphilum [Golyshina 2006]
- 30000 Da (gel filtration); Homo sapiens [Tsuji 1988, Minamiura 1982]
- 31000 Da (1 * 61000 + 1 * 31000, SDS-PAGE); Mortierella alliacea [Tanaka 2002]
- 33000 Da (1 * 33000, SDS-PAGE); Homo sapiens [Minamiura 1982]
- 33000 Da (1 * 98000 + 1 * 33000, recombinant enzyme, SDS-PAGE); Aspergillus niger [Ogawa 2006]
- 330000 Da (enzyme solubilized by Triton X-100, gel filtration); Sus scrofa [Sorensen 1982]
- 335000 Da (x * 335000, SDS-PAGE); Rattus norvegicus [Reiss 1981]
- 35000 Da (gel filtration); Lipomyces starkeyi [Kelly 1985]
- 365000 Da (neutral alpha-glucosidase, gel filtration); Oncorhynchus mykiss [Mehrani 1993]
- 40000 Da (x * 40000 + x * 60000, maltase, SDS-PAGE); Bacillus licheniformis [Kelly 1986]
- 40000 Da (x * 40000, alpha-glucosidase I, SDS-PAGE); Allium fistulosum [Suzuki 1984]
- 400000 Da (gel filtration); Saccharolobus solfataricus [Rolfsmeier 1995]
- 40505 Da (1 * 40505, calculated from sequence); Ferroplasma acidiphilum [Golyshina 2006]
- 409000 Da (gel filtration); Thermoplasma acidophilum [Seo 2011]
- 41000 Da (x * 41000, alpha-glucosidase II, SDS-PAGE); Allium fistulosum [Suzuki 1984]
- 42000 Da (1 * 42000, SDS-PAGE); Ferroplasma acidiphilum [Golyshina 2006]
- 43000 Da (2 * 43000 + 2 * 68000, alpha2beta2, SDS-PAGE); Entamoeba histolytica [Bravo-Torres 2003]
- 431000 Da (non-denaturing PAGE); Dysdercus peruvianus [Silva 1995]
- 440000 Da (recombinant AglA, gel filtration); Picrophilus torridus [Angelov 2006]
- 45000 Da (x * 45000, SDS-PAGE); Geobacillus thermodenitrificans [Ezeji 2006]
- 470000 Da (recombinant enzyme, native PAGE); Saccharolobus solfataricus [Ernst 2006]
- 47300 Da (alpha-glucosidase II, low speed equilibrium sedimentation); Oryza sativa [Yamasaki 1980]
- 480000 Da (recombinant enzyme, gel filtration); Saccharolobus solfataricus [Ernst 2006]
- 48500-53000 Da (gel filtration); Levilactobacillus brevis [De Cort 1994]
- 49000 Da (x * 49000, alpha-glucosidase III, SDS-PAGE); Allium fistulosum [Suzuki 1984]
- 50000 Da (SDS-PAGE); Erwinia rhapontici [Hall 2009]
- 50000 Da (SDS-PAGE, recombinant enzyme); Candida albicans [Frade-Perez 2010]
- 50000 Da (gel filtration); Levilactobacillus brevis [De Cort 1994]
- 51000 Da (x * 51000, SDS-PAGE); Lentinula edodes [Yamasaki 1978]
- 52000 Da (Bio-Sil-Sec-400 gel filtration column); Aspergillus niveus [da Silva 2009]
- 53000 Da (x * 53000, SDS-PAGE); Beta vulgaris [Yamasaki 1991]
- 530000 Da (alpha-glucosidase II, native PAGE); Bacillus thermoamyloliquefaciens [Kashiwabara 2000]
- 54000 Da (x * 54000); Purpureocillium lilacinum [Kobayashi 2003]
- 540000 Da (alpha-glucosidase II, gel filtration); Bacillus thermoamyloliquefaciens [Kashiwabara 2000]
- 540000 Da (sucrose density gradient centrifugation and mannitol density gradient centrifugation); Rattus norvegicus [Flanagan 1978]
- 55000 Da (1 * 74000 + 1 * 55000, SDS-PAGE); Aspergillus nidulans [Kato 2002]
- 55000 Da (gel filtration); Parageobacillus thermoglucosidasius [Suzuki 1976]
- 550000 Da (gel filtration); Rana japonica [Takesue 1996]
- 56000 Da (SDS-PAGE); Aspergillus niveus [da Silva 2009]
- 56000 Da (alpha-glucosidase II, gel filtration); Drosophila melanogaster [Tanimura 1979]
- 56000 Da (non-denasturing PAGE); Ferroplasma acidiphilum [Golyshina 2006]
- 560000 Da (alpha-glucosidase I, gel filtration); Rattus norvegicus [Muto 1990]
- 57000 Da (non-denaturing PAGE); Ferroplasma acidiphilum [Golyshina 2006]
- 57000 Da (x * 57000, SDS-PAGE); Ferroplasma acidiphilum [Ferrer 2005]
- 57300 Da (1 * 57300, calculated from sequence); Ferroplasma acidiphilum [Golyshina 2006]
- 57300 Da (x * 57300, calculated from sequence); Ferroplasma acidiphilum [Ferrer 2005]
- 58000 Da (2 * 58000, SDS-PAGE); Thermotoga maritima [Raasch 2000]
- 58000 Da (alpha-glucosidase III, gel filtration); Oryza sativa [Yamasaki 1985a]
- 59000 Da (gel filtration); Rhizobium sp. [Berthelot 1999]
- 590000 Da (gel filtration); Oryctolagus cuniculus [Pereira 1989]
- 60000 Da (1 * 60000); Thermococcus sp. [Chang 2001]
- 60000 Da (gel filtration); Thermococcus sp. [Piller 1996]
- 60000 Da (x * 40000 + x * 60000, maltase, SDS-PAGE); Bacillus licheniformis [Kelly 1986]
- 60000 Da (x * 60000, SDS-PAGE); Thermus caldophilus [Nashiru 2001]
- 60200 Da (2 * 60200, SDS-PAGE); Phaffia rhodozyma [Marin 2006]
- 61000 Da (1 * 61000 + 1 * 31000, SDS-PAGE); Mortierella alliacea [Tanaka 2002]
- 61000 Da (2 * 61000, SDS-PAGE); Dysdercus peruvianus [Silva 1995]
- 61000 Da (SDS-PAGE); Quesada gigas [Fonseca 2010]
- 61800 Da (calculated); Thermus thermophilus HB27 [Alarico 2008]
- 63000 Da (1 * 63000, alpha-glucosidase, SDS-PAGE); Bacillus licheniformis [Kelly 1986]
- 63000 Da (gel filtration); Saccharomyces pastorianus [Needleman 1978]
- 63000 Da (x * 63000, SDS-PAGE); Bacillus licheniformis, Saccharomyces cerevisiae [Thirunavukkarasu 1984, Dimitrijevic 2012]
- 63500 Da (low speed equilibrium sedimentation); Aspergillus fumigatus [Rudick M.J.; Elbein 1974]
- 64000 Da (gel filtration); Oryza sativa [Yamasaki 1987]
- 64000 Da (maltase, gel filtration); Bacillus amyloliquefaciens [Fogarty 1985]
- 64000 Da (x * 64000, SDS-PAGE); Bacillus sp. (in: Bacteria) [Nakao 1994]
- 65000 Da (gel filtration); Zea indurata [Chiba 1975]

References:
[Yamasaki 1977a] Yamasaki, Y.; Suzuki, Y.; Ozawa, J. Three forms of alpha-glucosidase and a glucoamylase from Aspergillus awamori (1977), Agric. Biol. Chem., 41, 2149-2161.
[Takesue 1996] Takesue, Y.; Takesue, S. Purification and characterization of alpha-glucosidase complex from the intestine of the frog, Rana japonica (1996), Biochim. Biophys. Acta, 1296, 152-158.
[Muto 1990] Muto, N.; Nakamura, T.; Yamamoto, I. Enzymatic formation of a nonreducing L-ascorbic acid alpha-glucoside: purification and properties of alpha-glucosidases catalyzing site-specific transglucosylation from rat small intestine (1990), J. Biochem., 107, 222-227.
[Pereira 1989] Pereira, B.; Sivakami, S. Neutral maltase/glucoamylase from rabbit renal cortex (1989), Biochem. J., 261, 43-47.
[Tsuji 1988] Tsuji, A.; Suzuki, Y. Solubilization of membrane-bound acid alpha-glucosidase by proteolysis (1988), Biochem. Biophys. Res. Commun., 151, 1358-1363.
[Yamasaki 1987] Yamasaki, Y.; Konno, H. Purification and properties of wall-bound alpha-glucosidase from suspension-cultured rice cells (1987), Agric. Biol. Chem., 51, 3239-3244.
[Olusanya 1986] Olusanya, O.; Olutiola, P.O. Characterization of maltase from enteropathogenic Escherichia coli (1986), FEMS Microbiol. Lett., 36, 239-244.
[Kelly 1986] Kelly, C.T.; Giblin, M.; Fogarty, W.M. Resolution, purification, characterization of two extracellular glucohydrolases, alpha-glucosidase and maltase, of Bacillus licheniformis (1986), Can. J. Microbiol., 32, 342-347.
[Kelly 1985] Kelly, C.T.; Moriarty, M.E.; Fogarty, W.M. Thermostable extracellular alpha-amylase and alpha-glucosidase of Lipomyces starkeyi (1985), Appl. Microbiol. Biotechnol., 22, 352-358.
[Fogarty 1985] Fogarty, W.M.; Kelly, C.T.; Kadam, S.K. Separation and characterization of an alpha-glucosidase and maltase from Bacillus amyloliquefaciens (1985), Can. J. Microbiol., 31, 670-674.
[Yamasaki 1985a] Yamasaki, Y.; Konno, H. Three forms of alpha-glucosidase from suspension-cultured rice cells (1985), Agric. Biol. Chem., 49, 3383-3390.
[Suzuki 1985a] Suzuki, Y.; Uchida, K. Multiple forms of alpha-glucosidase from pig duodenum (1985), Agric. Biol. Chem., 49, 1573-1581.
[Suzuki 1985b] Suzuki, Y.; Uchida, K. An alpha-glucosidase from endosperm of germinating edible beet seeds (1985), Agric. Biol. Chem., 49, 863-865.
[Yamasaki 1985b] Yamasaki, Y.; Konno, H. Two forms of alpha-glucosidase from soybean callus (1985), Agric. Biol. Chem., 49, 849-850.
[Thirunavukkarasu 1984] Thirunavukkarasu, M.; Priest, F.G. Purification and characterization of an extracellular and a cellular alpha-glucosidase from Bacillus licheniformis (1984), J. Gen. Microbiol., 130, 3135-3141.
[Suzuki 1984] Suzuki, Y.; Uchida, K. Three forms of alpha-glucosidase from welsh onion (Allium fistulosum L.) (1984), Agric. Biol. Chem., 48, 1343-1345.
[Brizova 1992] Brizova, K.; Kralova, B.; Demnerova, K. Isolation and characterization of alpha-glucosidase from Aspergillus niger (1992), J. Chromatogr., 593, 125-131.
[Reiss 1981] Reiss, U.; Sacktor, B. Kidney brush border membrane maltase: purification and properties (1981), Arch. Biochem. Biophys., 209, 342-348.
[Matsui 1981] Matsui, H.; Yazawa, I.; Chiba, S. Purification and substrate specificity of sweet corn alpha-glucosidase (1981), Agric. Biol. Chem., 45, 887-894.
[Yamasaki 1980] Yamasaki, Y.; Suzuki, Y. Two forms of alpha-glucosidase from rice seeds at the milky stage (1980), Agric. Biol. Chem., 44, 707-715.
[Yamasaki 1979] Yamasaki, Y.; Suzuki, Y. Purification and properties of three forms of alpha-glucosidase from germinated green gram (Phaseolus vidissimus Ten.) (1979), Agric. Biol. Chem., 43, 481-489.
[Tanimura 1979] Tanimura, T.; Kitamura, K.; Fukuda, T.; Kikuchi, T. Purification and partial characterization of three forms of alpha-glucosidase from the fruit fly Drosophila melanogaster (1979), J. Biochem., 85, 123-130.
[Killilea 1978] Killilea, S.D.; Clancy, M.J. Properties of potato alpha-glucosidase (1978), Phytochemistry, 17, 1429-1431.
[Peruffo 1978] Peruffo, A.D.B.; Renosto, F.; Pallavicini, C. alpha-Glucosidase from grape berries: partial purification and characterization (1978), Planta, 142, 195-201.
[Needleman 1978] Needleman, R.B.; Federoff, H.J.; Eccleshall, T.R.; Buchferer, B.; Marmur, J. Purification and characterization of an alpha-glucosidase from Saccharomyces carlsbergensis (1978), Biochemistry, 17, 4657-4661.
[Yamasaki 1978] Yamasaki, Y.; Suzuki, Y. Purification and properties of alpha-glucosidase and glucoamylase from Lentinus edodes (Berk.) Sing. (1978), Agric. Biol. Chem., 42, 971-980.
[Urlaub 1978] Urlaub, H.; Woeber, G. alpha-Glucosidase, a membrane-bound enzyme of alpha-glucan metabolism in Bacillus amyloliquefaciens. Purification and partial characterization (1978), Biochim. Biophys. Acta, 522, 161-173.
[Yamasaki 1977b] Yamasaki, Y.; Suzuki, Y.; Ozawa, J. Purification and properties of alpha-glucosidase from Mucor racemosus (1977), Agric. Biol. Chem., 41, 1553-1558.
[Kanaya 1976] Kanaya, K.I.; Chiba, S.; Shimomura, T.; Nishi, K. Improved method for purification of buckwheat alpha-glucosidase and some kinetic properties (1976), Agric. Biol. Chem., 40, 1929-1936.
[Yamasaki 1976a] Yamasaki, Y.; Suzuki, Y.; Ozawa, J. Certain properties of crystalline alpha-glucosidase from Mucor javanicus (1976), Agric. Biol. Chem., 40, 1909-1915.
[Suzuki 1976] Suzuki, Y.; Yuki, T.; Kishigami, T.; Abe, S. Purification and properties of extracellular alpha-glucosidase of a thermophile, Bacillus thermoglucosidius KP 1006 (1976), Biochim. Biophys. Acta, 445, 386-397.
[Yamasaki 1976b] Yamasaki, Y.; Suzuki, Y.; Ozawa, J. Purification and properties of alpha-glucosidase from Penicillium purpurogenum (1976), Agric. Biol. Chem., 40, 669-676.
[Chiba 1975] Chiba, S.; Shimomura, T. Purification and some properties of flint corn alpha-glucosidase (1975), Agric. Biol. Chem., 39, 1033-1040.
[Yamasaki 1974] Yamasaki, Y.; Suzuki, Y. Purification and properties of alpha-glucosidase from Bacillus cereus (1974), Agric. Biol. Chem., 38, 443-454.
[Rudick M.J.; Elbein 1974] Rudick M.J.; Elbein, A.D. Glycoprotein enzymes secreted by Aspergillus fumigatus. Purification and properties of alpha-glucosidase (1974), Arch. Biochem. Biophys., 161, 281-290.
[Chiba 1973] Chiba, S.; Saeki, T.; Shimomura, T. Purification and some properties of Saccharomyces logos alpha-glucosidase (1973), Agric. Biol. Chem., 37, 1823-1829.
[Matsui 1983] Matsui, H.; Chiba, S. Purification and some properties of pig liver acid alpha-glucosidase (1983), Agric. Biol. Chem., 47, 707-713.
[Sorensen 1982] Sorensen, S.H.; Noren, O.; Sjoestroem, H.; Danielsen, E.M. Amphiphilic pig intestinal microvillus maltase/glucoamylase. Structure and specificity (1982), Eur. J. Biochem., 126, 559-568.
[Minamiura 1982] Minamiura, N.; Matoba, K.; Nishinaka, H.; Yamamoto, T. Identity of alpha-glucosidase of human kidney with urine F-1 alpha-glucosidase (1982), J. Biochem., 91, 809-816.
[Dissous 1981] Dissous, C.; Ansart, J.F.; Cheron, A.; Krembel, J. Purification of rat liver lysosomal alpha-glucosidase (1981), Anal. Biochem., 116, 35-38.
[Martiniuk 1981] Martiniuk, F.; Hirschhorn, R. Characterization of neutral isozymes of human alpha-glucosidase: differences in substrate specificity, molecular weight and electrophoretic mobility (1981), Biochim. Biophys. Acta, 658, 248-261.
[Giudicelli 1980] Giudicelli, J.; Emiliozzi, R.; Vannier, C.; de Burlet, G.; Sudaka, P. Purification by affinity chromatography and characterization of a neutral alpha-glucosidase from horse kidney (1980), Biochim. Biophys. Acta, 612, 85-96.
[Flanagan 1978] Flanagan, P.R.; Forstner, G.G. Purification of rat intestinal maltase/glucoamylase and its anomalous dissociation either by heat or by low pH (1978), Biochem. J., 173, 553-563.
[Hibi 1976] Hibi, N.; Chiba, S.; Shimomura, T. Purification and some properties of a neutral alpha-glucosidase from pig serum (1976), Agric. Biol. Chem., 40, 1805-1812.
[Bruni 1970] Bruni, C.B.; Sica, V.; Auricchio, F.; Covelli, I. Further kinetic and structural characterization of the lysosomal alpha-D-glucoside glucohydrolase from cattle liver (1970), Biochim. Biophys. Acta, 212, 470-477.
[Chadalavada 1997] Chadalavada, D.M.; Sivakami, S. Purification and biochemical characterisation of human placental acid alpha-glucosidase (1997), Biochem. Mol. Biol. Int., 42, 1051-1061.
[Fuller 1995] Fuller, M.; van der Ploeg, A.; Reuser, A.J.J.; Anson, D.S.; Hopwood, J.J. Isolation and characterisation of a recombinant, precursor form of lysosomal acid alpha-glucosidase (1995), Eur. J. Biochem., 234, 903-909.
[Reiser 1995] Reiser, V.; Gasperik, J. Purification and characterization of the cell-wall-associated and extracellular alpha-glucosidase from Saccharomyces fibuligera (1995), Biochem. J., 308, 753-760.
[Piller 1996] Piller, K.; Daniel, R.M.; Petach, H.H. Properties and stabilization of an extracellular alpha-glucosidase from the extremely thermophilic archaebacteria Thermococcus strain AN1: enzyme activity at 130¦C (1996), Biochim. Biophys. Acta, 1292, 197-205.
[Rolfsmeier 1995] Rolfsmeier, M.; Blum, P. Purification and characterization of a maltase from the extremely thermophilic crenarchaeote Sulfolobus solfataricus (1995), J. Bacteriol., 177, 482-485.
[Berthelot 1999] Berthelot, K.; Delmotte, F.M. Purification and characterization of an alpha-glucosidase from Rhizobium sp. (Robinia pseudoacacia L.) strain USDA 4280 (1999), Appl. Environ. Microbiol., 65, 2907-2911.
[Monroe 1999] Monroe, J.D.; Gough, C.M.; Chandler, L.E.; Loch, C.M.; Ferrante, J.E.; Wright, P.W. Structure, properties, and tissue localization of apoplastic alpha-glucosidase in crucifers (1999), Plant Physiol., 119, 385-397.
[Yamasaki 1991] Yamasaki, Y.; Konno, H. Purification and properties of alpha-glucosidase from suspension-cultured sugar-beet cells (1991), Phytochemistry, 30, 2861-2863.
[Beers 1990] Beers, E.P.; Duke, S.H.; Henson, C.A. Partial characterization and subcellular localization of three alpha-glucosidase isoforms in pea (Pisum sativum L.) seedlings (1990), Plant Physiol., 94, 738-744.
[Kita 1991] Kita, A.; Matsui, H.; Somoto, A.; Kimura, A.; Takata, M.; Chiba, S. Substrate specificity and subsite affinities of crystalline alpha-glucosidase from Aspergillus niger (1991), Agric. Biol. Chem., 55, 2327-2335.
[Silva 1995] Silva, C.P.; Terra, W.R. An alpha-glucosidase from perimicrovillar membranes of Dysdercus peruvianus (hemiptera: pyrrhocoridae) midgut cells. Purification and properties (1995), Insect Biochem. Mol. Biol., 25, 487-494.
[Mehrani 1993] Mehrani, H.; Storey, K.B. Characterization of alpha-glucosidases from rainbow trout liver (1993), Arch. Biochem. Biophys., 306, 188-194.
[Bijvoet 1998] Bijvoet, A.G.A.; Kroos, M.A.; Pieper, F.R.; van der Vliet, M.; de Boer, H.; van der Ploeg, A.T.; Verbeet, M.P.; Reuser, A.J.J. Recombinant human acid alpha-glucosidase: high level production in mouse milk, biochemical characteristics, correction of enzyme deficiency in GSDII KO mice (1998), Hum. Mol. Genet., 7, 1815-1824.
[Nakao 1994] Nakao, M.; Nakayama, T.; Harada, M.; Kakudo, A.; Ikemoto, H.; Kobayashi, S.; Shibano, Y. Purification and characterization of a Bacillus sp. SAM1606 thermostable alpha-glucosidase with transglucosylation activity (1994), Appl. Microbiol. Biotechnol., 41, 337-343.
[De Cort 1994] De Cort, S.; Shantha Kumara, H.M.C.; Verachtert, H. Localization and characterization of alpha-glucosidase activity in Lactobacillus brevis (1994), Appl. Environ. Microbiol., 60, 3074-3078.
[Gupta 1993] Gupta, A.K.; Gautam, S.P. Purification and properties of an extracellular alpha-glucosidase from the thermophilic fungus Malbranchea sulfurea (1993), J. Gen. Microbiol., 139, 963-967.
[Debevec 1992] Debevec, M.; Bounias, M.; Popeskovic, D. Changes in the properties of honeybee haemolymph alpha-glucosidases following dithiothreitol dissociation of native complexes (1992), Int. J. Biochem., 24, 1087-1091.
[Bravo-Torres 2003] Bravo-Torres, J.C.; Calvo-Mendez, C.; Flores-Carreon, A.; Lopez-Romero, E. Purification and biochemical characterization of a soluble alpha-glucosidase from the parasite Entamoeba histolytica (2003), Antonie van Leeuwenhoek, 84, 169-178.
[Kato 2002] Kato, N.; Suyama, S.; Shirokane, M.; Kato, M.; Kobayashi, T.; Tsukagoshi, N. Novel alpha-glucosidase from Aspergillus nidulans with strong transglycosylation activity (2002), Appl. Environ. Microbiol., 68, 1250-1256.
[Kashiwabara 2000] Kashiwabara, S.I.; Azuma, S.; Tsuduki, M.; Suzuki, Y. The primary structure of the subunit in Bacillus thermoamyloliquefaciens KP1071 molecular weight 540,000 homohexameric alpha-glucosidase II belonging to the glycosyl hydrolase family 31 (2000), Biosci. Biotechnol. Biochem., 64, 1379-1393.
[Nishimoto 2001] Nishimoto, M.; Kubota, M.; Tsuji, M.; Mori, H.; Kimura, A.; Matsui, H.; Chiba, S. Purification and substrate specificity of honeybee, Apis mellifera L., alpha-glucosidase III (2001), Biosci. Biotechnol. Biochem., 65, 1610-1616.
[Tanaka 2002] Tanaka, Y.; Aki, T.; Hidaka, Y.; Furuya, Y.; Kawamoto, S.; Shigeta, S.; Ono, K.; Suzuki, O. Purification and characterization of a novel fungal alpha-glucosidase from Mortierella alliacea with high starch-hydrolytic activity (2002), Biosci. Biotechnol. Biochem., 66, 2415-2423.
[Kobayashi 2003] Kobayashi, I.; Tokuda, M.; Hashimoto, H.; Konda, T.; Nakano, H.; Kitahata, S. Purification and characterization of a new type of alpha-glucosidase from Paecilomyces lilacinus that has transglucosylation activity to produce alpha-1,3- and alpha-1,2-linked oligosaccharides (2003), Biosci. Biotechnol. Biochem., 67, 29-35.
[Raasch 2000] Raasch, C.; Streit, W.; Schanzer, J.; Bibel, M.; Gosslar, U.; Liebl, W. Thermotoga maritima AglA, an extremely thermostable NAD+-, Mn2+-, and thiol-dependent alpha-glucosidase (2000), Extremophiles, 4, 189-200.
[Shanmugam 2001] Shanmugam, V.; Sriram, S.; Babu, S.; Nandakumar, R.; Raguchander, T.; Balasubramanian, P.; Samiyappan, R. Purification and characterization of an extracellular alpha-glucosidase protein from Trichoderma viride which degrades a phytotoxin associated with sheath blight disease in rice (2001), J. Appl. Microbiol., 90, 320-329.
[Nashiru 2001] Nashiru, O.; Koh, S.; Lee, S.Y.; Lee, D.S. Novel alpha-glucosidase from extreme thermophile Thermus caldophilus GK24 (2001), J. Biochem. Mol. Biol., 34, 347-354.
[Chang 2001] Chang, S.T.; Parker, K.N.; Bauer, M.W.; Kelly, R.M. alpha-Glucosidase from Pyrococcus furiosus (2001), Methods Enzymol., 330, 260-269.
[Okuyama 2005] Okuyama, M.; Tanimoto, Y.; Ito, T.; Anzai, A.; Mori, H.; Kimura, A.; Matsui, H.; Chiba, S. Purification and characterization of the hyper-glycosylated extracellular alpha-glucosidase from Schizosaccharomyces pombe (2005), Enzyme Microb. Technol., 37, 472-480.
[Ogawa 2006] Ogawa, M.; Nishio, T.; Minoura, K.; Uozumi, T.; Wada, M.; Hashimoto, N.; Kawachi, R.; Oku, T. Recombinant alpha-glucosidase from Aspergillus niger. Overexpression by Emericella nidulans, purification and characterization (2006), J. Appl. Glycosci., 53, 13-16.
[Andreotti 2006] Andreotti, G.; Giordano, A.; Tramice, A.; Mollo, E.; Trincone, A. Hydrolyses and transglycosylations performed by purified alpha-D-glucosidase of the marine mollusc Aplysia fasciata (2006), J. Biotechnol., 122, 274-284.
[Ezeji 2006] Ezeji, T.C.; Bahl, H. Purification, characterization, and synergistic action of phytate-resistant alpha-amylase and alpha-glucosidase from Geobacillus thermodenitrificans HRO10 (2006), J. Biotechnol., 125, 27-38.
[Ernst 2006] Ernst, H.A.; Lo Leggio, L.; Willemoes, M.; Leonard, G.; Blum, P.; Larsen, S. Structure of the Sulfolobus solfataricus alpha-glucosidase: implications for domain conservation and substrate recognition in GH31 (2006), J. Mol. Biol., 358, 1106-1124.
[Yamasaki 2005] Yamasaki, Y.; Fujimoto, M.; Kariya, J.; Konno, H. Purification and characterization of an alpha-glucosidase from germinating millet seeds (2005), Phytochemistry, 66, 851-857.
[Naested 2006] Naested, H.; Kramhoft, B.; Lok, F.; Bojsen, K.; Yu, S.; Svensson, B. Production of enzymatically active recombinant full-length barley high pI alpha-glucosidase of glycoside family 31 by high cell-density fermentation of Pichia pastoris and affinity purification (2006), Protein Expr. Purif., 46, 56-63.
[Marin 2006] Marin, D.; Linde, D.; Lobato, M.F. Purification and biochemical characterization of an alpha-glucosidase from Xanthophyllomyces dendrorhous (2006), Yeast, 23, 117-125.
[Wongchawalit 2006] Wongchawalit, J.; Yamamoto, T.; Nakai, H.; Kim, Y.M.; Sato, N.; Nishimoto, M.; Okuyama, M.; Mori, H.; Saji, O.; Chanchao, C.; Wongsiri, S.; Surarit, R.; Svasti, J.; Chiba, S.; Kimura, A. Purification and characterization of alpha-glucosidase I from Japanese honeybee (Apis cerana japonica) and molecular cloning of its cDNA (2006), Biosci. Biotechnol. Biochem., 70, 2889-2898.
[Mohamed 2007] Mohamed, S.A.; Fahmy, A.S.; Salah, H.A. Disaccharidase activities in camel small intestine: Biochemical investigations of maltase-glucoamylase activity (2007), Comp. Biochem. Physiol. B, 146B, 124-130.
[Chanchao 2007] Chanchao, C.; Padoongsupalai, R.; Sangvanich, P. Expression and characterization of alpha-glucosidase III in the dwarf honeybee, Apis florea (Hymenoptera: Apoidea: Apidae) (2007), Insect Sci., 14, 283-293.
[Rolfsmeier 1998] Rolfsmeier, M.; Haseltine, C.; Bini, E.; Clark, A.; Blum, P. Molecular characterization of the alpha-glucosidase gene (malA) from the hyperthermophilic archaeon Sulfolobus solfataricus (1998), J. Bacteriol., 180, 1287-1295.
[Angelov 2006] Angelov, A.; Putyrski, M.; Liebl, W. Molecular and biochemical characterization of alpha-glucosidase and alpha-mannosidase and their clustered genes from the thermoacidophilic archaeon Picrophilus torridus (2006), J. Bacteriol., 188, 7123-7131.
[Giannesi 2006] Giannesi, G.C.; Polizeli, M.de L.; Terenzi, H.F.; Jorge, J.A. A novel alpha-glucosidase from Chaetomium thermophilum var. coprophilum that converts maltose into trehalose: Purification and partial characterisation of the enzyme (2006), Process Biochem., 41, 1729-1735.
[Alarico 2008] Alarico, S.; da Costa, M.S.; Empadinhas, N. Molecular and physiological role of the trehalose-hydrolyzing alpha-glucosidase from Thermus thermophilus HB27 (2008), J. Bacteriol., 190, 2298-2305.
[McVie-Wylie 2008] McVie-Wylie, A.J.; Lee, K.L.; Qiu, H.; Jin, X.; Do, H.; Gotschall, R.; Thurberg, B.L.; Rogers, C.; Raben, N.; OCallaghan, M.; Canfield, W.; Andrews, L.; McPherson, J.M.; Mattaliano, R.J. Biochemical and pharmacological characterization of different recombinant acid alpha-glucosidase preparations evaluated for the treatment of Pompe disease (2008), Mol. Genet. Metab., 94, 448-455.
[Shirai 2008] Shirai, T.; Hung, V.S.; Morinaka, K.; Kobayashi, T.; Ito, S. Crystal structure of GH13 alpha-glucosidase GSJ from one of the deepest sea bacteria (2008), Proteins, 73, 126-133.
[Frade-Perez 2010] Frade-Perez, M.D.; Hernandez-Cervantes, A.; Flores-Carreon, A.; Mora-Montes, H.M. Biochemical characterization of Candida albicans alpha-glucosidase I heterologously expressed in Escherichia coli (2010), Antonie van Leeuwenhoek, 98, 291-298.
[Hall 2009] Hall, B.G.; Pikis, A.; Thompson, J. Evolution and biochemistry of family 4 glycosidases: implications for assigning enzyme function in sequence annotations (2009), Mol. Biol. Evol., 26, 2487-2497.
[da Silva 2009] da Silva, T.M.; Michelin, M.; Damasio, A.R.; Maller, A.; Almeida, F.B.; Ruller, R.; Ward, R.J.; Rosa, J.C.; Jorge, J.A.; Terenzi, H.F.; Polizeli, M.d.e..L. Purification and biochemical characterization of a novel alpha-glucosidase from Aspergillus niveus (2009), Antonie van Leeuwenhoek, 96, 569-578.
[Fonseca 2010] Fonseca, F.V.; Silva, J.R.; Samuels, R.I.; DaMatta, R.A.; Terra, W.R.; Silva, C.P. Purification and partial characterization of a midgut membrane-bound alpha-glucosidase from Quesada gigas (Hemiptera: Cicadidae) (2010), Comp. Biochem. Physiol. B, 155, 20-25.
[Chen 2010] Chen, D.L.; Tong, X.; Chen, S.W.; Chen, S.; Wu, D.; Fang, S.G.; Wu, J.; Chen, J. Heterologous expression and biochemical characterization of alpha-glucosidase from Aspergillus niger by Pichia pastroris (2010), J. Agric. Food Chem., 58, 4819-4824.
[Zhou 2009] Zhou, C.; Xue, Y.; Zhang, Y.; Zeng, Y.; Ma, Y. Recombinant expression and characterization of Thermoanaerobacter tengcongensis thermostable alpha-glucosidase with regioselectivity for high yield isomaltooligosaccharides synthesis (2009), J. Microbiol. Biotechnol., 19, 1547-1556.
[Carvalho 2010] Carvalho, A.F.; Boscolo, M.; da Silva, R.; Ferreira, H.; Gomes, E. Purification and characterization of the alpha-glucosidase produced by thermophilic fungus Thermoascus aurantiacus CBMAI 756 (2010), J. Microbiol., 48, 452-459.
[Park 2013] Park, J.E.; Park, S.H.; Woo, J.Y.; Hwang, H.S.; Cha, J.; Lee, H. Enzymatic properties of a thermostable alpha-glucosidase from acidothermophilic crenarchaeon Sulfolobus tokodaii strain 7 (2013), J. Microbiol. Biotechnol., 23, 56-63.
[Choi 2013] Choi, K.H.; Hwang, S.; Cha, J. Identification and characterization of MalA in the maltose/maltodextrin operon of Sulfolobus acidocaldarius DSM639 (2013), J. Bacteriol., 195, 1789-1799.
[Ferrer 2005] Ferrer, M.; Golyshina, O.V.; Plou, F.J.; Timmis, K.N.; Golyshin, P.N. A novel alpha-glucosidase from the acidophilic archaeon Ferroplasma acidiphilum strain Y with high transglycosylation activity and an unusual catalytic nucleophile (2005), Biochem. J., 391, 269-276.
[Dimitrijevic 2012] Dimitrijevic, A.; Velickovic, D.; Milosavic, N.; Bezbradica, D. Specificity of maltase to maltose in three different directions of reaction: hydrolytic, vanillyl alcohol glucoside and vanillyl alcohol isomaltoside synthesis (2012), Biotechnol. Prog., 28, 1450-1456.
[Golyshina 2006] Golyshina, O.V.; Golyshin, P.N.; Timmis, K.N.; Ferrer, M. The 'pH optimum anomaly' of intracellular enzymes of Ferroplasma acidiphilum (2006), Environ. Microbiol., 8, 416-425.
[Seo 2011] Seo, S.; Choi, K.; Hwang, S.; Kim, J.; Park, C.; Rho, J.; Cha, J. Characterization of the catalytic and kinetic properties of a thermostable Thermoplasma acidophilum alpha-glucosidase and its transglucosylation reaction with arbutin (2011), J. Mol. Catal. B, 72, 305-312 .
[Cuebas-Irizarry 2017] Cuebas-Irizarry, M.F.; Irizarry-Caro, R.A.; Lopez-Morales, C.; Badillo-Rivera, K.M.; Rodriguez-Minguela, C.M.; Montalvo-Rodriguez, R. Cloning and molecular characterization of an alpha-glucosidase (MalH) from the halophilic archaeon Haloquadratum walsbyi (2017), Life, 7, E46 .